Reaction: L-rhamnulose = 6-deoxy-hexose
Mass and charge balanced.

The same reaction in each source database:
- BiGG: L-Rhamnulose = L-Rhamnose

Names: L-rhamnose isomerase
EC numbers: 5.3.1.14 (L-rhamnose isomerase)
Source identifiers: BiGG RMI
MetaNetX MNXR146304
